Organism: Clostridium hiranonis DSM 13275
Source: RegPrecise 3
Regulator type: RNA regulatory element
Size: 1 genes in 1 operons
Method: comparative genomics reconstruction; positions are relative to the first gene's start codon

Regulated operons:
- pbuO. Element: ATAAAAATTAATAAT... at -169 (score 68). Genes: pbuO (CLOHIR_00437): xanthine/uracil permease family protein.

Regulon: Purine regulon
Biological process: Purine metabolism
Effector: Adenine; Guanine
Regulator family: RF00167
Regulog: Purine - Clostridiaceae
